4,4-dimethyl-5-alpha-cholesta-8,14-dien-3-beta-ol (cpd25358) in ModelSEED biochemistry

formula C29H48O, charge 0, mass 412.0; SMILES CC(C)CCC[C@@H](C)[C@H]1CC=C2C3=C(CC[C@@]21C)[C@@]1(C)CC[C@H](O)C(C)(C)[C@@H]1CC3; InChIKey OGQJUYXFIOFTMA-PBJLWWPKSA-N

Synonyms: (3beta,5alpha)-4,4-dimethylcholesta-8,14-dien-3-ol; 4,4-Dimethyl-5alpha-cholesta-8,14-diene-3beta-ol; 4,4-Dimethylcholesta-8,14-dien-3-ol; 4,4-dimethyl-5alpha-cholesta-8,14-dien-3beta-ol; 4,4-dimethyl-8,14-cholestadien-3beta-ol

MetaCyc CPD-8609; ChEBI 78904

Formed in:
- NADPH + O2 + 4,4-dimethyl-14alpha-formyl-5alpha-cholesta-8-en-3beta-ol => H2O + NADP + Formate + 4,4-dimethyl-5-alpha-cholesta-8,14-dien-3-beta-ol (rxn26786, EC 1.14.13.70)
- 3 NADPH + 3 O2 + 2 H+ + 24,25-Dihydrolanosterol => 4 H2O + 3 NADP + Formate + 4,4-dimethyl-5-alpha-cholesta-8,14-dien-3-beta-ol (rxn37747, EC 1.14.13.70)
- 3 O2 + 24,25-Dihydrolanosterol + 3 Reduced flavin <=> 4 H2O + Formate + 4 H+ + 3 Flavin + 4,4-dimethyl-5-alpha-cholesta-8,14-dien-3-beta-ol (rxn41143, EC 1.14.14.154)
- O2 + Reduced flavin + 4,4-dimethyl-14alpha-formyl-5alpha-cholesta-8-en-3beta-ol <=> H2O + Formate + 2 H+ + Flavin + 4,4-dimethyl-5-alpha-cholesta-8,14-dien-3-beta-ol (rxn48297)
- 3 O2 + 24,25-Dihydrolanosterol + 3 reduced [NADPH--hemoprotein reductase] <=> 4 H2O + Formate + 4 H+ + 4,4-dimethyl-5-alpha-cholesta-8,14-dien-3-beta-ol + 3 oxidized [NADPH--hemoprotein reductase] (rxn52192)
- 3 O2 + 5 H+ + 24,25-Dihydrolanosterol + 6 reduced [2Fe-2S]-[ferredoxin] <=> 4 H2O + Formate + 4,4-dimethyl-5-alpha-cholesta-8,14-dien-3-beta-ol + 6 oxidized [2Fe-2S]-[ferredoxin] (rxn54153)
Consumed in:
- NADPH + H+ + 4,4-dimethyl-5-alpha-cholesta-8,14-dien-3-beta-ol <=> NADP + 4,4-Dimethyl-5alpha-cholesta-8-en-3beta-ol (rxn26788, EC 1.3.1.70)